Regulator: NOTCH2 (notch receptor 2)
Species: Homo sapiens
Database: CollecTRI2
Regulator class: transcription cofactor
Content: signed links from curated resources and from text mining of abstracts (ExTRI2); counts in brackets are statements of an increase or a decrease

Activated targets (83):
- ACE (angiotensin I converting enzyme): ExTRI2 (3 up, 0 down); PMID 25945397, 33639987
- ACTA1 (actin alpha 1, skeletal muscle): ExTRI2; PMID 33411678
- AFP (alpha fetoprotein): ExTRI2 (4 up, 0 down); PMID 29404455
- AGT (angiotensinogen): ExTRI2; PMID 33639987
- AHR (aryl hydrocarbon receptor): ExTRI2; PMID 27141929
- ANXA2 (annexin A2): ExTRI2; PMID 29853569
- BAX (BCL2 associated X, apoptosis regulator): ExTRI2; PMID 37728427, 34296965, 34224316
- BIRC5 (baculoviral IAP repeat containing 5): ExTRI2 (3 up, 0 down); PMID 23949800, 31148183
- C1QA (complement C1q A chain): ExTRI2; PMID 30242258
- CASP3 (caspase 3): ExTRI2; PMID 34035993
- CCND1 (cyclin D1): ExTRI2 (3 up, 1 down); PMID 28713967, 26427670, 31619270, 25323114, 33694237, 34224316
- CCR7 (C-C motif chemokine receptor 7): ExTRI2; PMID 33441309
- CD19 (CD19 molecule): ExTRI2; PMID 22293205
- CDK1 (cyclin dependent kinase 1): ExTRI2; PMID 30279176
- CDKN1A (cyclin dependent kinase inhibitor 1A): ExTRI2, TFactS (2 up, 2 down); PMID 11306509, 14670925, 28713967, 25323114, 22173065
- CEBPA (CCAAT enhancer binding protein alpha): ExTRI2; PMID 25446530
- CXCR4 (C-X-C motif chemokine receptor 4): ExTRI2; PMID 28729299
- CYGB (cytoglobin): ExTRI2; PMID 29969687
- DLL1 (delta like canonical Notch ligand 1): ExTRI2; PMID 32820046
- DLL3 (delta like canonical Notch ligand 3): ExTRI2; PMID 35382168
- DUSP1 (dual specificity phosphatase 1): ExTRI2; PMID 24509876
- EPAS1 (endothelial PAS domain protein 1): ExTRI2; PMID 27855169
- EPCAM (epithelial cell adhesion molecule): ExTRI2; PMID 29545603
- EZH2 (enhancer of zeste 2 polycomb repressive complex 2 subunit): ExTRI2; PMID 33750924
- FCER2 (Fc epsilon receptor II): ExTRI2, TFactS (5 up, 0 down); PMID 11986231, 15621797, 19995395, 15565166, 23278106
- FGFR1 (fibroblast growth factor receptor 1): ExTRI2; PMID 30763736
- FN1 (fibronectin 1): ExTRI2 (3 up, 0 down); PMID 32952360, 28733035
- FOS (Fos proto-oncogene, AP-1 transcription factor subunit): ExTRI2; PMID 22293205
- FOXA1 (forkhead box A1): ExTRI2; PMID 25446530
- FOXA2 (forkhead box A2): ExTRI2; PMID 25446530
- FOXP3 (forkhead box P3): ExTRI2 (4 up, 0 down); PMID 34480930, 37852117
- GATA3 (GATA binding protein 3): ExTRI2 (3 up, 0 down); PMID 18499801, 36155282
- HAVCR2 (hepatitis A virus cellular receptor 2): ExTRI2 (3 up, 1 down); PMID 33835684, 30279176
- HES1 (hes family bHLH transcription factor 1): ExTRI2, Pavlidis2021 (14 up, 4 down); PMID 11866432, 9032325, 34296965, 38159855, 35038826, 34742737, 18499801, 22915591 and 19 more
- HES5 (hes family bHLH transcription factor 5): ExTRI2 (4 up, 1 down); PMID 29702280, 26034172, 27023728, 29037852, 10393120, 15520185, 19481073, 22842086 and 1 more
- HEY1 (hes related family bHLH transcription factor with YRPW motif 1): ExTRI2 (6 up, 2 down); PMID 34296965, 25837583, 30529074, 31992595, 33750924, 17003479, 35563828, 33694237 and 3 more
- HEY2 (hes related family bHLH transcription factor with YRPW motif 2): ExTRI2 (4 up, 1 down); PMID 34296965, 31992595, 26427670, 22028443, 27023728, 17003479, 29142904, 37865314
- HEYL (hes related family bHLH transcription factor with YRPW motif like): ExTRI2 (2 up, 0 down); PMID 31992595, 35563828, 37865314
- HIF1A (hypoxia inducible factor 1 subunit alpha): ExTRI2; PMID 27855169
- HNF1B (HNF1 homeobox B): ExTRI2; PMID 25446530
- IGFBP1 (insulin like growth factor binding protein 1): ExTRI2; PMID 25397403
- IL10 (interleukin 10): ExTRI2; PMID 37852117
- IL17F (interleukin 17F): ExTRI2; PMID 36537124
- IL23A (interleukin 23 subunit alpha): ExTRI2 (2 up, 0 down); PMID 29760082, 38180443
- IL33 (interleukin 33): ExTRI2; PMID 36537124
- IL4 (interleukin 4): ExTRI2 (3 up, 0 down); PMID 25821223, 30808369, 37076859, 31757211
- IL6 (interleukin 6): ExTRI2 (3 up, 2 down); PMID 37865314, 28278511, 36537124, 24943093, 22205705
- JAG1 (jagged canonical Notch ligand 1): ExTRI2; PMID 20870935, 11171333
- LGR5 (leucine rich repeat containing G protein-coupled receptor 5): ExTRI2; PMID 26933171
- MAG (myelin associated glycoprotein): ExTRI2; PMID 14567914
- MANEA (mannosidase endo-alpha): ExTRI2 (2 up, 0 down); PMID 35050446
- METTL3 (methyltransferase 3, N6-adenosine-methyltransferase complex catalytic subunit): ExTRI2; PMID 36338034
- MMP3 (matrix metallopeptidase 3): ExTRI2 (2 up, 0 down); PMID 24943093
- MYC (MYC proto-oncogene, bHLH transcription factor): ExTRI2 (4 up, 0 down); PMID 35379056, 33694237, 25311243, 31148183
- NANOG (Nanog homeobox): ExTRI2; PMID 23536545
- NFATC1 (nuclear factor of activated T cells 1): ExTRI2 (5 up, 1 down); PMID 37227119, 18710934, 35563828, 35384009, 27441652
- ONECUT1 (one cut homeobox 1): ExTRI2; PMID 25446530
- PDGFA (platelet derived growth factor subunit A): ExTRI2; PMID 27364009
- PDX1 (pancreatic and duodenal homeobox 1): ExTRI2; PMID 23536545
- PLEC (plectin): ExTRI2; PMID 29853569
- POU5F1 (POU class 5 homeobox 1): ExTRI2; PMID 23536545
- PRL (prolactin): ExTRI2 (4 up, 0 down); PMID 34460816, 25397403
- PSEN1 (presenilin 1): ExTRI2; PMID 25038880
- PTEN (phosphatase and tensin homolog): ExTRI2 (2 up, 4 down); PMID 33750924, 36643842, 19047145
- PTGS2 (prostaglandin-endoperoxide synthase 2): ExTRI2 (2 up, 0 down); PMID 21976141, 23299462
- PTK2B (protein tyrosine kinase 2 beta): ExTRI2 (2 up, 0 down); PMID 26829213, 27054177
- RB1 (RB transcriptional corepressor 1): ExTRI2; PMID 25338527
- RELA (RELA proto-oncogene, NF-kB subunit): ExTRI2; PMID 37728427
- S100A4 (S100 calcium binding protein A4): ExTRI2; PMID 28733035
- SCGB1A1 (secretoglobin family 1A member 1): ExTRI2; PMID 32176858
- SDC2 (syndecan 2): ExTRI2; PMID 22437834
- SIX1 (SIX homeobox 1): ExTRI2; PMID 22190591
- SMAD3 (SMAD family member 3): ExTRI2; PMID 22190591
- SMAD4 (SMAD family member 4): ExTRI2; PMID 22190591
- SOX9 (SRY-box transcription factor 9): ExTRI2, Pavlidis2021 (4 up, 2 down); PMID 22991339, 29545603, 25446530, 33981480, 35592493, 23277114
- STAT4 (signal transducer and activator of transcription 4): ExTRI2; PMID 30279176
- TBX21 (T-box transcription factor 21): ExTRI2; PMID 27141929
- TNC (tenascin C): ExTRI2 (3 up, 0 down); PMID 19147558, 23299462
- TNFSF11 (TNF superfamily member 11): ExTRI2 (3 up, 1 down); PMID 28592489, 31992595, 35563828, 28323963
- TSPAN33 (tetraspanin 33): ExTRI2; PMID 27574297
- VEGFA (vascular endothelial growth factor A): ExTRI2; PMID 33145927, 37218430
- VIM (vimentin): ExTRI2 (2 up, 0 down); PMID 22190591, 28733035
- ZEB2 (zinc finger E-box binding homeobox 2): ExTRI2; PMID 25122803

Repressed targets (35):
- MAF (MAF bZIP transcription factor): ExTRI2; PMID 36717696
- PRKDC (protein kinase, DNA-activated, catalytic subunit): ExTRI2; PMID 37728427
- NEUROD1 (neuronal differentiation 1): ExTRI2; PMID 33762301
- RUNX2 (RUNX family transcription factor 2): ExTRI2; PMID 32945514
- DMP1 (dentin matrix acidic phosphoprotein 1): ExTRI2 (1 up, 1 down); PMID 37227119
- TP63 (tumor protein p63): ExTRI2; PMID 22173065, 27560601
- SIX2 (SIX homeobox 2): ExTRI2; PMID 20299358
- CCND2 (cyclin D2): ExTRI2; PMID 22173065
- CDKN1B (cyclin dependent kinase inhibitor 1B): ExTRI2, TFactS (2 up, 2 down); PMID 11306509, 23965337, 24145721, 18274550
- SOST (sclerostin): ExTRI2; PMID 37227119
- NOTCH1 (notch receptor 1): ExTRI2 (0 up, 6 down); PMID 37227119, 34296965, 24122995, 10393120, 27097807
- STAT3 (signal transducer and activator of transcription 3): ExTRI2; PMID 37567042
- TNF (tumor necrosis factor): ExTRI2 (1 up, 1 down); PMID 35954226, 22205705
- MIR30A (microRNA 30a): ExTRI2; PMID 25311243
- ASCL1 (achaete-scute family bHLH transcription factor 1): ExTRI2, TFactS, GOA (0 up, 2 down); PMID 9102301, 9133387, 11306509, 12242712, 10393120
- PECAM1 (platelet and endothelial cell adhesion molecule 1): ExTRI2; PMID 28733035
- ACTA2 (actin alpha 2, smooth muscle): ExTRI2; PMID 17044085
- NOTCH3 (notch receptor 3): ExTRI2 (1 up, 3 down); PMID 17044085, 18155189, 32570839
- MMP9 (matrix metallopeptidase 9): ExTRI2; PMID 23326131
- TTF1 (transcription termination factor 1): ExTRI2; PMID 36253711, 24509876
- CDH1 (cadherin 1): ExTRI2; PMID 22173065
- DCTN6 (dynactin subunit 6): ExTRI2; PMID 24145721
- PAX2 (paired box 2): ExTRI2; PMID 20299358
- CDKN1C (cyclin dependent kinase inhibitor 1C): ExTRI2 (0 up, 3 down); PMID 36717696, 24145721, 18274550
- JAK2 (Janus kinase 2): ExTRI2; PMID 37567042
- HHEX (hematopoietically expressed homeobox): ExTRI2 (1 up, 1 down); PMID 25446530
- TRAF6 (TNF receptor associated factor 6): ExTRI2 (0 up, 2 down); PMID 31699119
- TLR4 (toll like receptor 4): ExTRI2; PMID 30381126
- FOXJ1 (forkhead box J1): ExTRI2; PMID 32176858
- BMP1 (bone morphogenetic protein 1): ExTRI2; PMID 23676271
- BCL2 (BCL2 apoptosis regulator): ExTRI2 (1 up, 1 down); PMID 34296965, 37728427, 33694237, 34224316
- NLRP3 (NLR family pyrin domain containing 3): ExTRI2; PMID 30381126
- AKT1 (AKT serine/threonine kinase 1): ExTRI2 (3 up, 3 down); PMID 34296965, 23326131, 24526233, 34635817, 33400727, 31699119
- CDH5 (cadherin 5): ExTRI2; PMID 28733035
- CTNNB1 (catenin beta 1): ExTRI2 (1 up, 2 down); PMID 37227119, 24509876, 29345284

Targets with no sign in the literature, given a positive sign by the database's default rules (24):
- GZMB (granzyme B): ExTRI2; PMID 18724371
- IL1B (interleukin 1 beta): ExTRI2; PMID 37865314
- TRAF3 (TNF receptor associated factor 3): ExTRI2; PMID 31320741
- MAPK8 (mitogen-activated protein kinase 8): ExTRI2; PMID 29101337
- TRRAP (transformation/transcription domain associated protein): ExTRI2; PMID 29588376
- CDH2 (cadherin 2): ExTRI2; PMID 30242258
- TNFAIP3 (TNF alpha induced protein 3): ExTRI2; PMID 31320741
- ID4 (inhibitor of DNA binding 4): ExTRI2; PMID 31390563
- CXCL16 (C-X-C motif chemokine ligand 16): ExTRI2; PMID 35512476
- RBPJ (recombination signal binding protein for immunoglobulin kappa J region): ExTRI2; PMID 29578180
- ADAM28 (ADAM metallopeptidase domain 28): ExTRI2; PMID 28707394
- NEUROG3 (neurogenin 3): ExTRI2; PMID 30678946
- TERT (telomerase reverse transcriptase): ExTRI2; PMID 26018735
- INS (insulin): ExTRI2; PMID 22052079
- AQP5 (aquaporin 5): ExTRI2; PMID 23536545
- GRHL2 (grainyhead like transcription factor 2): ExTRI2; PMID 27564454
- WNT1 (Wnt family member 1): ExTRI2; PMID 12242712
- KMT2D (lysine methyltransferase 2D): ExTRI2; PMID 31320741
- GCG (glucagon): ExTRI2; PMID 23557703
- PPARG (peroxisome proliferator activated receptor gamma): ExTRI2; PMID 35563828
- TFAM (transcription factor A, mitochondrial): ExTRI2; PMID 30226866
- HGF (hepatocyte growth factor): ExTRI2; PMID 16403414
- DTX1 (deltex E3 ubiquitin ligase 1): ExTRI2; PMID 29578180
- TNFRSF11B (TNF receptor superfamily member 11b): ExTRI2; PMID 26751719
